Acetylcysteine (part 2 of 23)
Homo sapiens, Comparative Toxicogenomics Database, MeSH D000111

- Acetylcysteine promotes the reaction [4-phenylbutyric acid inhibits the reaction [tris(1,3-dichloro-2-propyl)phosphate results in increased expression of BAX protein]] (PMID 27816613)
- Acetylcysteine results in decreased susceptibility to [1-(3',4',5'-trimethoxyphenyl)-3-(3'',4''-dimethoxy-2'-hydroxyphenyl)propane results in increased expression of BAX protein] (PMID 20674558)
- Acetylcysteine inhibits the reaction [3-(2-hydroxy-4-(1,1-dimethylheptyl)phenyl)-4-(3-hydroxypropyl)cyclohexanol results in increased expression of BBC3 protein] (PMID 32540572)
- 4-phenylbutyric acid promotes the reaction [Acetylcysteine inhibits the reaction [tris(1,3-dichloro-2-propyl)phosphate results in decreased expression of BCL2 protein]] (PMID 27816613)
- Acetylcysteine inhibits the reaction [3-oxo-29-noroleana-1,9(11),12-trien-2,20-dicarbonitrile results in decreased expression of BCL2 protein] (PMID 24036456)
- Acetylcysteine inhibits the reaction [Arsenic Trioxide promotes the reaction [Resveratrol results in decreased expression of BCL2 protein]] (PMID 26772155)
- Acetylcysteine inhibits the reaction [Arsenic Trioxide results in decreased expression of BCL2 protein] (PMID 26772155)
- Acetylcysteine inhibits the reaction [Arsenic Trioxide results in increased expression of and affects the localization of BCL2 protein] (PMID 34303041)
- Acetylcysteine inhibits the reaction [Arsenic Trioxide results in increased phosphorylation of BCL2 protein] (PMID 18412143)
- Acetylcysteine inhibits the reaction [Artesunate results in decreased expression of BCL2 protein] (PMID 33002460)
- Acetylcysteine inhibits the reaction [[Cadmium Chloride co-treated with Buthionine Sulfoximine] results in increased expression of BCL2 protein] (PMID 11341981)
- Acetylcysteine inhibits the reaction [[Cadmium Chloride results in increased abundance of Cadmium] which results in decreased expression of BCL2 protein] (PMID 35413622)
- Acetylcysteine inhibits the reaction [cordycepin results in decreased expression of BCL2 protein] (PMID 21310227)
- Acetylcysteine inhibits the reaction [CSC-3436 results in decreased expression of BCL2 protein] (PMID 34599545)
- Acetylcysteine inhibits the reaction [diallyl trisulfide results in decreased expression of BCL2 protein] (PMID 22578287)
- Acetylcysteine inhibits the reaction [dorsomorphin results in decreased expression of BCL2 protein] (PMID 31900833)
- Acetylcysteine inhibits the reaction [Doxorubicin results in decreased expression of BCL2 protein] (PMID 17542780, 31563593)
- Acetylcysteine inhibits the reaction [gingerol results in decreased expression of BCL2 protein] (PMID 25034532)
- Acetylcysteine inhibits the reaction [ginsenoside Rk1 results in decreased expression of BCL2 protein] (PMID 30797898)
- Acetylcysteine inhibits the reaction [glabridin results in decreased expression of BCL2 protein] (PMID 36029289)
- Acetylcysteine inhibits the reaction [Hydrogen Peroxide results in decreased expression of BCL2 protein] (PMID 31157476)
- Acetylcysteine inhibits the reaction [indole-3-carbinol results in decreased expression of BCL2 protein] (PMID 33118390)
- Acetylcysteine inhibits the reaction [lactucin results in decreased expression of BCL2 mRNA] (PMID 34302634)
- Acetylcysteine inhibits the reaction [lactucin results in decreased expression of BCL2 protein] (PMID 34302634)
- Acetylcysteine inhibits the reaction [Malathion results in decreased expression of BCL2 protein] (PMID 30769050)
- Acetylcysteine inhibits the reaction [nickel acetate results in decreased expression of BCL2 protein] (PMID 22245127)
- Acetylcysteine inhibits the reaction [Paraquat results in decreased expression of BCL2 mRNA] (PMID 32527420)
- Acetylcysteine inhibits the reaction [perfluorooctane sulfonic acid results in decreased expression of BCL2 mRNA] (PMID 22976841)
- Acetylcysteine inhibits the reaction [Polystyrenes analog results in decreased expression of BCL2 protein] (PMID 37084995)
- Acetylcysteine inhibits the reaction [Propofol results in decreased expression of BCL2 protein] (PMID 28804952)
- Acetylcysteine inhibits the reaction [Resveratrol promotes the reaction [Arsenic Trioxide results in decreased expression of BCL2 protein]] (PMID 26772155)
- Acetylcysteine inhibits the reaction [Resveratrol results in decreased expression of BCL2 protein] (PMID 26772155)
- Acetylcysteine inhibits the reaction [salvin results in decreased expression of BCL2 protein] (PMID 28918123)
- Acetylcysteine inhibits the reaction [[sodium arsenite co-treated with Vitamin K 3] results in decreased expression of BCL2 protein] (PMID 19082730)
- Acetylcysteine inhibits the reaction [surfactin peptide results in decreased expression of BCL2 protein] (PMID 19954742)
- Acetylcysteine inhibits the reaction [tert-butyl-2-(4,5-dihydrogen-4,4,5,5-tetramethyl-3-O-1H-imidazole-3-cationic-1-oxyl-2-pyrrolidine-1-carboxylic ester) affects the expression of BCL2 protein] (PMID 22704995)
- Acetylcysteine inhibits the reaction [TNFSF10 protein results in decreased expression of BCL2 protein] (PMID 23711929)
- Acetylcysteine inhibits the reaction [tomentosin results in decreased expression of BCL2 protein] (PMID 30917517)
- Acetylcysteine inhibits the reaction [Tosylphenylalanyl Chloromethyl Ketone results in increased cleavage of BCL2 protein] (PMID 19679660)
- Acetylcysteine inhibits the reaction [tris(1,3-dichloro-2-propyl)phosphate results in decreased expression of BCL2 protein] (PMID 27816613)
- Acetylcysteine inhibits the reaction [Zinc deficiency results in decreased expression of BCL2 protein] (PMID 21600978)
- Acetylcysteine promotes the reaction [4-phenylbutyric acid inhibits the reaction [tris(1,3-dichloro-2-propyl)phosphate results in decreased expression of BCL2 protein]] (PMID 27816613)
- Acetylcysteine results in decreased susceptibility to [1-(3',4',5'-trimethoxyphenyl)-3-(3'',4''-dimethoxy-2'-hydroxyphenyl)propane results in decreased expression of BCL2 protein] (PMID 20674558)
- BCL2 results in decreased susceptibility to Acetylcysteine (PMID 17395010)
- [saikosaponin D co-treated with Acetylcysteine] results in decreased expression of BCL2 protein (PMID 37209937)
- Acetylcysteine inhibits the reaction [cordycepin results in decreased expression of BCL2L1 protein] (PMID 21310227)
- Acetylcysteine inhibits the reaction [dorsomorphin results in decreased expression of BCL2L1 protein] (PMID 31900833)
- Acetylcysteine inhibits the reaction [fucoxanthin results in decreased expression of BCL2L1 protein] (PMID 20594983)
- Acetylcysteine inhibits the reaction [Hydrogen Peroxide results in decreased expression of BCL2L1 protein] (PMID 31313457)
- Acetylcysteine inhibits the reaction [indole-3-carbinol results in decreased expression of BCL2L1 protein] (PMID 33118390)
- Acetylcysteine inhibits the reaction [nickel acetate results in decreased expression of BCL2L1 protein] (PMID 22245127)
- Acetylcysteine inhibits the reaction [nickel acetate results in increased expression of BCL2L1 protein] (PMID 22245127)
- Acetylcysteine inhibits the reaction [[Sulindac co-treated with Arsenic Trioxide] results in increased phosphorylation of BCL2L1 protein] (PMID 18281123)
- Acetylcysteine inhibits the reaction [TNFSF10 protein results in decreased expression of BCL2L1 protein] (PMID 23711929)
- Acetylcysteine inhibits the reaction [tomentosin results in decreased expression of BCL2L1 protein] (PMID 30917517)
- Acetylcysteine inhibits the reaction [[Bortezomib co-treated with romidepsin] results in increased expression of BCL2L11 protein] (PMID 15173094)
- Acetylcysteine inhibits the reaction [Cadmium Chloride results in increased expression of BDNF protein] (PMID 26138014)
- Acetylcysteine inhibits the reaction [alpha-pyrrolidinononanophenone results in increased expression of BECN1 protein] (PMID 28578026)
- Acetylcysteine inhibits the reaction [bisphenol A results in increased expression of BECN1 mRNA] (PMID 34439521)
- Acetylcysteine inhibits the reaction [brazilin results in increased expression of BECN1 protein] (PMID 28063998)
- Acetylcysteine inhibits the reaction [Butyric Acid results in increased expression of BECN1 protein] (PMID 28600122)
- Acetylcysteine inhibits the reaction [cucurbitacin E results in increased expression of and results in increased phosphorylation of BECN1 protein] (PMID 27106530)
- Acetylcysteine inhibits the reaction [Deuterium Oxide results in increased expression of BECN1 protein] (PMID 37751786)
- Acetylcysteine inhibits the reaction [di-n-propyldithiocarbamate results in increased expression of BECN1 protein] (PMID 32687844)
- Acetylcysteine inhibits the reaction [Doxorubicin results in increased expression of BECN1 protein] (PMID 31563593)
- Acetylcysteine inhibits the reaction [N-(1,3-dimethylbutyl)-N'-phenyl-1,4-phenylenediamine results in increased expression of BECN1 protein] (PMID 39983890)
- Acetylcysteine inhibits the reaction [Potassium Iodide results in increased expression of BECN1 mRNA] (PMID 29923297)
- Acetylcysteine inhibits the reaction [Potassium Iodide results in increased expression of BECN1 protein] (PMID 29923297)
- Acetylcysteine inhibits the reaction [Tobacco Smoke Pollution results in increased expression of BECN1 mRNA] (PMID 33146789)
- Acetylcysteine inhibits the reaction [tris(1,3-dichloro-2-propyl)phosphate results in increased expression of BECN1 protein] (PMID 28025121)
- Acetylcysteine inhibits the reaction [Vorinostat results in increased expression of BECN1 protein] (PMID 20543569)
- [Chloroquine co-treated with Acetylcysteine] results in increased expression of BECN1 mRNA (PMID 39701484)
- Acetylcysteine inhibits the reaction [2-hydroxy-3',5,5'-trimethoxychalcone results in increased cleavage of BID protein] (PMID 30408460)
- Acetylcysteine inhibits the reaction [cadmium acetate results in increased cleavage of BID protein] (PMID 16169029)
- Acetylcysteine inhibits the reaction [[Cisplatin co-treated with FASLG protein] results in decreased expression of BID protein] (PMID 17574045)
- Acetylcysteine inhibits the reaction [cordycepin results in decreased expression of BID protein] (PMID 21310227)
- Acetylcysteine inhibits the reaction [gingerol results in decreased expression of BID protein] (PMID 25034532)
- Acetylcysteine inhibits the reaction [TNFSF10 protein results in decreased expression of BID protein] (PMID 23711929)
- [Acetylcysteine results in decreased abundance of Reactive Oxygen Species] inhibits the reaction [sanguinarine results in increased cleavage of BID protein] (PMID 23660334)
- Acetylcysteine inhibits the reaction [Hydrogen Peroxide results in increased expression of BIK protein] (PMID 31313457)
- Acetylcysteine inhibits the reaction [Tosylphenylalanyl Chloromethyl Ketone results in decreased expression of BIRC2 protein] (PMID 19679660)
- Acetylcysteine inhibits the reaction [Tosylphenylalanyl Chloromethyl Ketone results in decreased expression of BIRC3 protein] (PMID 19679660)
- Acetylcysteine inhibits the reaction [2'-(4-chlorophenyl)-3-(4-chlorophenylidene)-5,10-dimethyl-12-methylene-decahydro-1,2-(1',3'-dioxocyclopenta(c))azuleno(4,5-b)furan-4,11-dione results in decreased expression of BIRC5 protein] (PMID 21741372)
- Acetylcysteine inhibits the reaction [CSC-3436 results in decreased expression of BIRC5 protein] (PMID 34599545)
- Acetylcysteine inhibits the reaction [gingerol results in decreased expression of BIRC5 protein] (PMID 25034532)
- Acetylcysteine inhibits the reaction [sepantronium results in decreased expression of BIRC5 protein] (PMID 31837377)
- Acetylcysteine inhibits the reaction [TNFSF10 protein results in decreased expression of BIRC5 protein] (PMID 23711929)
- Acetylcysteine inhibits the reaction [sodium arsenite results in increased expression of BNIP3L protein] (PMID 34861471)
- Acetylcysteine inhibits the reaction [Gemcitabine results in increased expression of CASC9 mRNA] (PMID 35913601)
- Acetylcysteine affects the reaction [diallyl trisulfide results in increased cleavage of CASP1 protein] (PMID 38821455)
- [Acetylcysteine co-treated with Cobalt] results in decreased expression of CASP1 protein (PMID 32805375)
- Acetylcysteine inhibits the reaction [2,3,5-trichloro-6-phenyl-(1,4)benzoquinone results in increased expression of CASP1 protein modified form] (PMID 30977640)
- Acetylcysteine inhibits the reaction [[Acrolein co-treated with Lipopolysaccharides] results in increased cleavage of CASP1 protein] (PMID 30205151)
- Acetylcysteine inhibits the reaction [Acrolein promotes the reaction [Lipopolysaccharides results in increased expression of and results in increased cleavage of CASP1 protein]] (PMID 36055550)
- Acetylcysteine inhibits the reaction [Acrolein results in increased expression of and results in increased cleavage of CASP1 protein] (PMID 36055550)
- Acetylcysteine inhibits the reaction [Acrolein results in increased expression of CASP1 protein] (PMID 34238121)
- Acetylcysteine inhibits the reaction [Asbestos, Crocidolite results in increased expression of CASP1 protein modified form] (PMID 24885895)
- Acetylcysteine inhibits the reaction [[Cadmium Chloride co-treated with Lipopolysaccharides] results in increased cleavage of CASP1 protein] (PMID 26809137)
- Acetylcysteine inhibits the reaction [[Cadmium Chloride results in increased abundance of Cadmium] which results in increased expression of CASP1 mRNA] (PMID 37300869)
- Acetylcysteine inhibits the reaction [[Cadmium Chloride results in increased abundance of Cadmium] which results in increased expression of CASP1 protein] (PMID 34510229)
- Acetylcysteine inhibits the reaction [Chlorpyrifos results in increased expression of CASP1 protein] (PMID 26435000)
- Acetylcysteine inhibits the reaction [Cobalt results in increased expression of CASP1 protein modified form] (PMID 32805375)
- Acetylcysteine inhibits the reaction [Ethanol results in increased expression of CASP1 protein modified form] (PMID 26079697)
- Acetylcysteine inhibits the reaction [hydroquinone results in increased cleavage of CASP1 protein] (PMID 36646296)
- Acetylcysteine inhibits the reaction [Imatinib Mesylate results in increased cleavage of CASP1 protein] (PMID 35190838)
- Acetylcysteine inhibits the reaction [[Lipopolysaccharides co-treated with Adenosine Triphosphate] results in increased expression of CASP1 protein] (PMID 34217685)
- Acetylcysteine inhibits the reaction [Lipopolysaccharides promotes the reaction [Acrolein results in increased expression of and results in increased cleavage of CASP1 protein]] (PMID 36055550)
- Acetylcysteine inhibits the reaction [Lipopolysaccharides results in increased expression of CASP1 protein] (PMID 34791735)
- Acetylcysteine inhibits the reaction [[Peanut Oil results in increased abundance of Particulate Matter] which results in increased cleavage of CASP1 protein] (PMID 30878009)
- Acetylcysteine inhibits the reaction [[Peanut Oil results in increased abundance of Particulate Matter] which results in increased expression of CASP1 mRNA] (PMID 30878009)
- Acetylcysteine inhibits the reaction [piperlongumine results in increased cleavage of CASP1 protein] (PMID 38242274)
- Acetylcysteine inhibits the reaction [saikosaponin D results in increased cleavage of CASP1 protein] (PMID 37393521)
- Acetylcysteine inhibits the reaction [tetrachlorobenzoquinone results in increased secretion of CASP1 protein modified form] (PMID 26901245)
- Acetylcysteine inhibits the reaction [TNF protein results in increased cleavage of and results in increased activity of CASP1 protein] (PMID 23940760)
- Quercetin promotes the reaction [Acetylcysteine inhibits the reaction [Lipopolysaccharides results in increased expression of CASP1 protein]] (PMID 34791735)
- Acetylcysteine inhibits the reaction [Arsenic Trioxide results in increased activity of CASP10 protein] (PMID 19771260)
- Acetylcysteine inhibits the reaction [isoalantolactone results in decreased expression of CASP10 protein] (PMID 29800641)
- Acetylcysteine inhibits the reaction [[Cadmium Chloride results in increased abundance of Cadmium] which results in increased cleavage of CASP12 protein] (PMID 37300854)
- Acetylcysteine inhibits the reaction [Glucose results in increased cleavage of CASP12 protein] (PMID 39579577)
- ginsenoside Rg3 promotes the reaction [Acetylcysteine inhibits the reaction [Glucose results in increased cleavage of CASP12 protein]] (PMID 39579577)
- Acetylcysteine inhibits the reaction [2-hydroxy-3',5,5'-trimethoxychalcone results in increased cleavage of CASP2 protein] (PMID 30408460)
- Acetylcysteine inhibits the reaction [10'(Z),13'(E),15'(E)-heptadecatrienylhydroquinone results in increased activity of CASP3 protein] (PMID 23088786)
- Acetylcysteine inhibits the reaction [1,4-naphthoquinone analog results in increased cleavage of CASP3 protein] (PMID 30871965)
- Acetylcysteine inhibits the reaction [1-Methyl-4-phenylpyridinium results in increased activity of CASP3 protein] (PMID 35810264)
- Acetylcysteine inhibits the reaction [2,3,4,5-Tetrahydro-7,8-dihydroxy-1-phenyl-1H-3-benzazepine results in increased activity of and results in increased cleavage of CASP3 protein] (PMID 17136323)
- Acetylcysteine inhibits the reaction [2'-(4-chlorophenyl)-3-(4-chlorophenylidene)-5,10-dimethyl-12-methylene-decahydro-1,2-(1',3'-dioxocyclopenta(c))azuleno(4,5-b)furan-4,11-dione results in increased cleavage of and results in increased activity of CASP3 protein] (PMID 21741372)
- Acetylcysteine inhibits the reaction [2',4'-dihydroxy-6'-methoxy-3',5'-dimethylchalcone results in increased cleavage of CASP3 protein] (PMID 38521250)
- Acetylcysteine inhibits the reaction [2,5-diaziridinyl-3-(hydroxymethyl)-6-methyl-1,4-benzoquinone analog results in decreased expression of CASP3 protein] (PMID 26630137)
- Acetylcysteine inhibits the reaction [25-hydroxycholesterol results in increased activity of CASP3 protein] (PMID 25845326)
- Acetylcysteine inhibits the reaction [2-aminodiphenyl results in increased activity of CASP3 protein] (PMID 23836369)
- Acetylcysteine inhibits the reaction [2'-benzoyloxycinnamaldehyde results in increased activity of CASP3 protein] (PMID 14660655)
- Acetylcysteine inhibits the reaction [3-(2-hydroxy-4-(1,1-dimethylheptyl)phenyl)-4-(3-hydroxypropyl)cyclohexanol results in increased cleavage of CASP3 protein] (PMID 32540572)
- Acetylcysteine inhibits the reaction [3-oxo-29-noroleana-1,9(11),12-trien-2,20-dicarbonitrile results in increased cleavage of CASP3 protein] (PMID 24036456)
- Acetylcysteine inhibits the reaction [5-methylselenylmethyl-2'-deoxyuridine results in increased cleavage of and results in increased activity of CASP3 protein] (PMID 22002103)
- Acetylcysteine inhibits the reaction [5-phenylselenylmethyl-2'-deoxyuridine results in increased cleavage of and results in increased activity of CASP3 protein] (PMID 22002103)
- Acetylcysteine inhibits the reaction [6-iodo-5-hydroxy-eicosatrienoic acid, delta-lactone results in increased activity of CASP3 protein] (PMID 28993239)
- Acetylcysteine inhibits the reaction [7-ketocholesterol results in increased activity of CASP3 protein] (PMID 25845326)
- Acetylcysteine inhibits the reaction [8-bromo-7-methoxychrysin results in increased activity of CASP3 protein] (PMID 20632440)
- Acetylcysteine inhibits the reaction [9,10-phenanthrenequinone results in increased activity of CASP3 protein] (PMID 29108775)
- Acetylcysteine inhibits the reaction [ABBV-744 results in increased cleavage of CASP3 protein] (PMID 37769529)
- Acetylcysteine inhibits the reaction [Acrylonitrile results in increased activity of CASP3 protein] (PMID 20981856)
- Acetylcysteine inhibits the reaction [[alpha-pyrrolidinononanophenone analog co-treated with Tretinoin] results in increased activity of CASP3 protein] (PMID 38040126)
- Acetylcysteine inhibits the reaction [alpha-pyrrolidinononanophenone analog results in increased activity of CASP3 protein] (PMID 38040126)
- Acetylcysteine inhibits the reaction [alpha-pyrrolidinononanophenone results in increased activity of CASP3 protein] (PMID 28578026)
- Acetylcysteine inhibits the reaction [Antimycin A results in increased cleavage of CASP3 protein] (PMID 32662599)
- Acetylcysteine inhibits the reaction [Antimycin A results in increased expression of CASP3 mRNA] (PMID 35430258)
- Acetylcysteine inhibits the reaction [aristolochic acid I results in increased activity of CASP3 protein] (PMID 21300145)
- Acetylcysteine inhibits the reaction [Arsenic Trioxide promotes the reaction [Cisplatin results in increased cleavage of CASP3 protein]] (PMID 29944906)
- Acetylcysteine inhibits the reaction [Arsenic Trioxide promotes the reaction [Poly I-C results in increased activity of CASP3 protein]] (PMID 21418039)
- Acetylcysteine inhibits the reaction [Arsenic Trioxide promotes the reaction [Resveratrol results in increased expression of CASP3 protein]] (PMID 26772155)
- Acetylcysteine inhibits the reaction [Arsenic Trioxide results in increased activity of CASP3 protein] (PMID 12168106, 12750841, 12754411)
- Acetylcysteine inhibits the reaction [Arsenic Trioxide results in increased cleavage of CASP3 protein] (PMID 34303041, 36801614)
- Acetylcysteine inhibits the reaction [Arsenic Trioxide results in increased expression of CASP3 protein] (PMID 26772155)
- Acetylcysteine inhibits the reaction [arsenite results in increased activity of CASP3 protein] (PMID 22260869)
- Acetylcysteine inhibits the reaction [[Berberine co-treated with Cisplatin] results in increased cleavage of CASP3 protein] (PMID 36070022)
- Acetylcysteine inhibits the reaction [Biological Products results in increased cleavage of CASP3 protein] (PMID 28219700)
- Acetylcysteine inhibits the reaction [butein results in increased activity of CASP3 protein] (PMID 35130734)
- Acetylcysteine inhibits the reaction [cadmium acetate results in increased activity of CASP3 protein] (PMID 16169029)
- Acetylcysteine inhibits the reaction [[Cadmium Chloride results in increased abundance of Cadmium] which results in decreased expression of CASP3 protein] (PMID 35413622)
- Acetylcysteine inhibits the reaction [Cadmium Chloride results in increased cleavage of and results in increased activity of CASP3 protein] (PMID 18703135)
- Acetylcysteine inhibits the reaction [Cannabidiol results in increased cleavage of CASP3 protein] (PMID 32708634)
- Acetylcysteine inhibits the reaction [chelerythrine results in increased cleavage of CASP3 protein] (PMID 26124276)
- Acetylcysteine inhibits the reaction [chromium hexavalent ion results in increased activity of CASP3 protein] (PMID 30236763)
- Acetylcysteine inhibits the reaction [chromium tripicolinate results in increased activity of CASP3 protein] (PMID 19376147)
- Acetylcysteine inhibits the reaction [[Cisplatin co-treated with FASLG protein] results in increased activity of CASP3 protein] (PMID 17574045)
- Acetylcysteine inhibits the reaction [Cisplatin promotes the reaction [Arsenic Trioxide results in increased cleavage of CASP3 protein]] (PMID 29944906)
- Acetylcysteine inhibits the reaction [Cisplatin results in increased activity of CASP3 protein] (PMID 21166495, 27417252)
- Acetylcysteine inhibits the reaction [Cisplatin results in increased cleavage of CASP3 protein] (PMID 15496615)
- Acetylcysteine inhibits the reaction [cordycepin results in increased activity of CASP3 protein] (PMID 21310227)
- Acetylcysteine inhibits the reaction [crocin results in increased activity of CASP3 protein] (PMID 35085590)
- Acetylcysteine inhibits the reaction [cucurbitacin E results in increased cleavage of CASP3 protein] (PMID 27106530)
- Acetylcysteine inhibits the reaction [Curcumin results in increased activity of CASP3 protein] (PMID 17332930)
- Acetylcysteine inhibits the reaction [cypermethrin results in increased activity of CASP3 protein] (PMID 29945211)
- Acetylcysteine inhibits the reaction [cypermethrin results in increased expression of CASP3 mRNA] (PMID 29945211)
- Acetylcysteine inhibits the reaction [diallyl trisulfide results in increased cleavage of CASP3 protein] (PMID 22578287)
- Acetylcysteine inhibits the reaction [dimethoxycurcumin results in increased activity of CASP3 protein] (PMID 21221209)
- Acetylcysteine inhibits the reaction [Dopamine results in increased activity of and results in increased cleavage of CASP3 protein] (PMID 17136323)
- Acetylcysteine inhibits the reaction [Doxorubicin results in increased cleavage of and results in increased activity of CASP3 protein] (PMID 17542780)
- Acetylcysteine inhibits the reaction [ellipticine results in increased cleavage of and results in increased activity of CASP3 protein] (PMID 21843585)
- Acetylcysteine inhibits the reaction [Eosine I Bluish results in increased activity of CASP3 protein] (PMID 22440610)
- Acetylcysteine inhibits the reaction [Etoposide results in increased cleavage of CASP3 protein] (PMID 16014620)
- Acetylcysteine inhibits the reaction [fenpyroximate results in increased activity of CASP3 protein] (PMID 36933581)
- Acetylcysteine inhibits the reaction [formononetin results in increased expression of CASP3 mRNA] (PMID 23867903)
- Acetylcysteine inhibits the reaction [fucoxanthin results in increased cleavage of CASP3 protein] (PMID 20594983)
- Acetylcysteine inhibits the reaction [ganoderic acid analog results in increased activity of CASP3 protein] (PMID 26282491)
- Acetylcysteine inhibits the reaction [ganoderic acid T analog results in increased activity of CASP3 protein] (PMID 26282491)
- Acetylcysteine inhibits the reaction [ganoderic acid T results in increased activity of CASP3 protein] (PMID 26282491)
- Acetylcysteine inhibits the reaction [geldanamycin results in increased activity of CASP3 protein] (PMID 24998639)
- Acetylcysteine inhibits the reaction [glabridin results in increased activity of CASP3 protein] (PMID 36029289)
- Acetylcysteine inhibits the reaction [Glycochenodeoxycholic Acid results in increased activity of CASP3 protein] (PMID 19837105)
- Acetylcysteine inhibits the reaction [hesperetin results in increased cleavage of CASP3 protein] (PMID 37487865)
- Acetylcysteine inhibits the reaction [[Heterocyclic Compounds binds to Thiazoles] which results in increased activity of CASP3 protein] (PMID 19014919)
- Acetylcysteine inhibits the reaction [Hydrogen Peroxide results in increased cleavage of CASP3 protein] (PMID 31157476, 31313457)
- Acetylcysteine inhibits the reaction [hydroquinone results in increased activity of CASP3 protein] (PMID 15816534)
- Acetylcysteine inhibits the reaction [hydroquinone results in increased cleavage of CASP3 protein] (PMID 35123993)
- Acetylcysteine inhibits the reaction [isoliensinine results in increased cleavage of CASP3 protein] (PMID 26219228)
- Acetylcysteine inhibits the reaction [Isoproterenol results in increased activity of and results in increased cleavage of CASP3 protein] (PMID 17136323)
- Acetylcysteine inhibits the reaction [Malathion results in increased cleavage of CASP3 protein] (PMID 30769050)
- Acetylcysteine inhibits the reaction [manumycin results in increased activity of CASP3] (PMID 19409983)
- Acetylcysteine inhibits the reaction [menadione epoxide results in increased cleavage of and results in increased activity of CASP3 protein] (PMID 21453688)
- Acetylcysteine inhibits the reaction [Methylmercury Compounds results in increased cleavage of CASP3 protein] (PMID 35396826)
- Acetylcysteine inhibits the reaction [[monomethylarsonous acid co-treated with dimethylarsinous acid co-treated with Arsenic Trioxide] results in increased cleavage of CASP3 protein] (PMID 29774349)
- Acetylcysteine inhibits the reaction [N-(1,3-dimethylbutyl)-N'-phenyl-1,4-phenylenediamine results in increased cleavage of CASP3 protein] (PMID 39983890)
- Acetylcysteine inhibits the reaction [[Naphthalimides co-treated with Spermidine] results in increased activity of CASP3 protein] (PMID 21349322)
- Acetylcysteine inhibits the reaction [naringin results in increased expression of and results in increased cleavage of CASP3 protein] (PMID 39056589)
- Acetylcysteine inhibits the reaction [NCX 4040 results in increased cleavage of and results in increased activity of CASP3 protein] (PMID 16282376)
- Acetylcysteine inhibits the reaction [Norepinephrine results in increased activity of and results in increased cleavage of CASP3 protein] (PMID 17136323)
- Acetylcysteine inhibits the reaction [ochratoxin A results in increased cleavage of CASP3 protein] (PMID 38812125)
- Acetylcysteine inhibits the reaction [osimertinib results in increased expression of CASP3 protein modified form] (PMID 28237877)
- Acetylcysteine inhibits the reaction [[Paraquat co-treated with Maneb] results in increased expression of CASP3 protein modified form] (PMID 34897981)
- Acetylcysteine inhibits the reaction [Paraquat results in increased activity of CASP3 protein] (PMID 31381934, 33592258)
- Acetylcysteine inhibits the reaction [[Pentachlorophenol co-treated with copper-1,10-phenanthroline] results in increased activity of CASP3 protein] (PMID 30590774)
- Acetylcysteine inhibits the reaction [platycodin D results in increased activity of CASP3 protein] (PMID 18804340)
